Organism: Homo sapiens
Source: CellPhoneDB v5

Ligand -> receptor pairs (+ joins subunits):
- AMH -> AMHR2+BMPR1A (ligand-receptor; PMID 22710174)
- AMH -> AMHR2+BMPR1B (ligand-receptor; PMID 22710174)
- AMH -> AMHR2+ACVR1 (ligand-receptor; PMID 22710174)

Ligand-side genes: AMH (Anti-Muellerian hormone)
Receptor genes: ACVR1 (Activin receptor type-1); AMHR2 (Anti-Muellerian hormone type-2 receptor); BMPR1A (Bone morphogenetic protein receptor type-1A); BMPR1B (Bone morphogenetic protein receptor type-1B)

Signalling family: Signaling by Muellerian-inhibiting factor